Pathway: lipopolysaccharide biosynthesis
Organism: Histophilus somni (strain 2336) (Haemophilus somnus)

Class: Bacterial outer membrane biogenesis

Member: 2-dehydro-3-deoxyphosphooctonate aldolase, gene kdsA (HSM_1421), UniProt B0UUE2, EC 2.5.1.55
  D-arabinose 5-phosphate + phosphoenolpyruvate + H2O = 3-deoxy-alpha-D-manno-2-octulosonate-8-phosphate + phosphate [RHEA:14053]
  Location: Cytoplasm
  Evidence for the pathway: by sequence model
Member: 3-deoxy-manno-octulosonate cytidylyltransferase, gene kdsB (HSM_0998), UniProt B0UT79, EC 2.7.7.38
  3-deoxy-alpha-D-manno-oct-2-ulosonate + CTP = CMP-3-deoxy-beta-D-manno-octulosonate + diphosphate [RHEA:23448]
  Location: Cytoplasm
  Function: Activates KDO (a required 8-carbon sugar) for incorporation into bacterial lipopolysaccharide in Gram-negative bacteria.
  Evidence for the pathway: by sequence model
